D-xylose-proton symporter (xylE, b4031, UniProt P0AGF4); also called D-xylose transporter

Organism: Escherichia coli K-12 MG1655
Location: Cell inner membrane; Multi-pass membrane protein
General function: Involved in transmembrane transporter activity
Specific function: Uptake of D-xylose across the boundary membrane with the concomitant transport of protons into the cell (symport system)

Metabolites
D-Xylose; Hydrogen (gas); Hydrogen ion

Gene Ontology
Component: cell part; integral to membrane; intrinsic to membrane; membrane; membrane part
Function: substrate-specific transmembrane transporter activity; transmembrane transporter activity; transporter activity
Process: establishment of localization; transmembrane transport; transport

References
PMID 8265357, PMID 9278503, PMID 15919996, PMID 2820984, PMID 2836810, PMID 16738553, PMID 3543693